Pathway figure: Molecular machinery of auxin synthesis, secretion, and perception in the unicellular chlorophyte alga Chlorella sorokiniana UTEX 1230
Paper: Molecular machinery of auxin synthesis, secretion, and perception in the unicellular chlorophyte alga Chlorella sorokiniana UTEX 1230. Maya Khasin, et al. PLoS One. 2018;13(12):e0205227. PMC6287815, F1

Caption: Putative pathways of IAA biosynthesis in C. sorokiniana include (1.) the indole-3-pyruvic acid (IPyA) pathway: A tryptophan transaminase first converts Trp to IPyA and flavin monooxygenase (Yucca) converts IPyA to indole-3-acetic acid (IAA); (2.) The indole-3-acetamide (IAM) pathway: Primarily a pathway in phytopathogenic bacteria, IAM has been detected in all plants tested; furthermore, plants encode an amidase that converts IAM to IAA; (3.) The indole-3-acetaldehyde (IAAld) pathway. In the IAAld pathway, IPyA is converted to IAAld by a decarboxylase, and indole-3-acetaldehyde oxidase converts IAAld to IAA. Efflux and import functions are associated with the presence of specific transporters and the ABP1 receptor and associated downstream signaling components are present, as specified in .
